Relations of Homo sapiens ZC3H6 in Comparative Toxicogenomics Database, through Pathway Commons
This database curates links between chemicals and genes. Its gene-to-gene pairs are inferred by rule, often only because both genes are linked to the same chemical, so the cited papers may not show a direct effect.

ZC3H6 has its expression controlled by NOG [PMID 27188386].
ZC3H6 is affected by 17beta-estradiol [PMID 31614463]; 2,2',4,4'-Tetrabromodiphenyl ether [PMID 19095052]; Arsenic [PMID 25304211]; BKM120 [PMID 36139627]; CGP 52608 [PMID 28238834]; Copper [PMID 20971185]; FR900359 [PMID 37730182]; aflatoxin B1 [PMID 22100608]; aristolochic acid A [PMID 33212167]; birabresib [PMID 35486664]; bisphenol A [PMID 25181051, 29275510, 33296240, 35598803, 37611474]; butanal [PMID 26079696]; dinophysistoxin 1 [PMID 28939011]; dioxygen [PMID 26516004]; dorsomorphin [PMID 27188386]; doxorubicin [PMID 29803840]; entinostat [PMID 26272509, 27188386]; ethyl methanesulfonate [PMID 23649840]; lead(0) [PMID 28903495]; leflunomide [PMID 28988120]; methyl methanesulfonate [PMID 23649840]; methylmercury chloride [PMID 28001369]; naphthoquinone [PMID 23811387]; nickel atom [PMID 24768652, 25583101]; panobinostat [PMID 27188386].
ZC3H6 is affected by pentanal [PMID 26079696]; phenethyl isothiocyanate [PMID 26678675]; phenylmercury acetate [PMID 26272509, 27188386]; quercetin [PMID 21632981]; silicon dioxide [PMID 25895662]; sotorasib [PMID 36139627]; sunitinib [PMID 31533062]; trametinib [PMID 36139627]; valproic acid [PMID 23179753, 24383497, 25192806, 25979313, 26272509, 27188386 and 1 more].
ZC3H6 is in a complex with RORA.